Pathway figure: E-proteins and ID-proteins: Helix-loop-helix partners in development and disease
Paper: E-proteins and ID-proteins: Helix-loop-helix partners in development and disease. Lan-Hsin Wang, et al. Dev Cell. ;35(3):269-280. PMC4684411, F4
Automatic matches of the figure's words to Drosophila melanogaster gene names (unchecked): da, stg, Cdk1

Caption: When Drosophila ID protein (emc) is mutated, excess Drosophila E protein (Da) homodimers activate expanded (ex) transcription via binding to E boxes in the cis-regulatory element. The subsequent activation of Salvador-Warts-Hippo signaling pathway inhibits Yki/YAP activity, thereby blocking cell growth and survival. High levels of Da are also involved in blocking cell cycle progression in G2-M transition through inhibiting stg/cdc25 transcription ().
